PhsR regulon
Shewanella sp MR-7, RegPrecise 3

Biological process: Thiosulfate reduction
Effector: Thiosulfate
Regulator family: LuxR
Regulator locus tag: Shewmr7_0436
Regulog: PhsR - Shewanellaceae
Regulator type: Transcription factor
Regulation mode: activator
Size: 3 genes in 1 operons
Method: comparative genomics reconstruction; positions are relative to the first gene's start codon

Regulated operons:
Operon phsA-phsB-phsC
  Site: TGCCATGTGGTTTACCACAATATC at -204 (score 6.4)
  phsA (Shewmr7_0507): Thiosulfate reductase precursor (EC 1.-.-.-)
  phsB (Shewmr7_0508): Thiosulfate reductase electron transport protein phsB
  phsC (Shewmr7_0509): Thiosulfate reductase cytochrome B subunit
